ModelSEED model template for microbial. Each reaction is followed by the functional roles that bring it into a model.

NADH + Acrylyl-CoA + ETF-REDUCED <=> NAD + Propionyl-CoA + ETF-OXIDIZED (rxn28403; gapfilling)
L-Alanine + 2 H+ + 5-ketooctanal <=> Pyruvate + H2 + 5-aminooctanal (rxn28410; gapfilling)
5 Isopentenyldiphosphate + Farnesyldiphosphate => 5 PPi + Farnesylfarnesylgeraniol (rxn28413; gapfilling)
Phosphoenolpyruvate => D-Erythrose4-phosphate (rxn28416; gapfilling)
3-Dehydroshikimate => D-Erythrose4-phosphate (rxn28417; gapfilling)
1,6,8-trihydroxy-7-methoxy-2-methylanthraquinone => 1,6,7,8-tetrahydroxy-2-methylanthraquinone (rxn28426; gapfilling)
1,6,8-trihydroxy-7-methoxy-2-methylanthraquinone <=> 1,3,8-trihydroxy-2-methoxyanthraquinone (rxn28427; gapfilling)
1,3,8-trihydroxy-2-methoxyanthraquinone => 1,3,5,8-tetrahydroxy-2-methoxyanthraquinone (rxn28428; gapfilling)
1,5,7-trihydroxy-6,8-dimethoxyanthraquinone => 1,3,5,8-tetrahydroxy-2-methoxyanthraquinone (rxn28429; gapfilling)
1,7-dihydroxy-5,6,8-trimethoxyanthraquinone => 1,5,7-trihydroxy-6,8-dimethoxyanthraquinone (rxn28430; gapfilling)
1,7-dihydroxy-6-methoxy-2-methylanthraquinone => 1,7,8-trihydroxy-6-methoxy-2-methylanthraquinone (rxn28433; gapfilling)
1,4,5-trihydroxy-6,7,8-trimethoxy-2-methylanthraquinone => 2 H+ + 1,4-dihydroxy-7,8-dimethoxy-2-methyl-5,6-methylenedioxyanthraquinone (rxn28438; gapfilling)
1,7-dihydroxy-6-methoxy-2-methylanthraquinone => 1-hydroxy-6,7-dimethoxy-2-methylanthraquinone (rxn28439; gapfilling)
1,7-dihydroxy-6-methoxy-2-methylanthraquinone => 1,5,7-trihydroxy-6-methoxy-2-methylanthraquinone (rxn28440; gapfilling)
2,8-dihydroxy-1,3-dimethoxyanthraquinone => 1,5,7-trihydroxy-6,8-dimethoxyanthraquinone (rxn28442; gapfilling)
2,8-dihydroxy-1,3-dimethoxyanthraquinone => 2,5,8-trihydroxy-1,3-dimethoxyanthraquinone (rxn28443; gapfilling)
1,4,7-trihydroxy-6,8-dimethoxy-2methylanthraquinone <=> 2,5,8-trihydroxy-1,3-dimethoxyanthraquinone (rxn28444; gapfilling)
(-)-curcuhydroquinone => 2 H+ + (-)-curcuquinone (rxn28449; gapfilling)
2,2,6,9-tetramethyl-3,6-dihydro-2H-1-benzoxocine-3,8-diol <=> (3R,5S)-5-ethenyl-2,2,8-trimethyl-2,3,4,5-tetrahydro-1-benzoxepine-3,7-diol (rxn28455; gapfilling)
(3R,5S)-5-ethenyl-2,2,8-trimethyl-2,3,4,5-tetrahydro-1-benzoxepine-3,7-diol <=> (2S,4R,5R)-4-ethenyl-2-(2-hydroxypropan-2-yl)-8-methyl-1-oxaspiro[4.5]dec-7-ene-6,9-dione (rxn28456; gapfilling)
3 O2 + 6 H+ + ProtoporphyrinogenIX <=> 6 H2O + Protoporphyrin (rxn28460; gapfilling)
Ferulate <=> 2'-Hydroxyferulic acid (rxn28470; gapfilling)
5,8-dihydroxypsoralen => 5-Hydroxyxanthotoxin + Demethylated-methyl-acceptors (rxn28479; gapfilling)
UDP-N-acetylglucosamine + NAcMur-Peptide-Undecaprenols <=> UDP + H+ + NAcMur-Peptide-NAcGlc-Undecaprenols (rxn28488; gapfilling)
2-Hydroxy-2-methylbutyronitriles <=> HCN + MEK (rxn28490; gapfilling)
IBA-CoA => 2 H+ + 2-trans-indole-3-butyryl-CoA (rxn28497; gapfilling)
H2O + 2-trans-indole-3-butyryl-CoA <=> 3-hydroxy-indole-3-butyryl-CoA (rxn28498; gapfilling)
3-hydroxy-indole-3-butyryl-CoA => 2 H+ + 3-keto-indole-3-butyryl-CoA (rxn28499; gapfilling)
Acetyl-CoA + IAA-CoA => CoA + 8 H+ + 3-keto-indole-3-butyryl-CoA (rxn28501; gapfilling)
H2O + IAA-CoA => CoA + 13 H+ + Indoleacetate (rxn28502; gapfilling)
Glycerol-3-phosphate + Quinones <=> Glycerone-phosphate + Reduced-Quinones (rxn28503; gapfilling)
2 H+ + 2 e- + Quinones <=> Reduced-Quinones (rxn28535; gapfilling)
ATP + (R)-Lipoic acid + E2P-MONOMER <=> PPi + AMP + ACEF-LIPOATE (rxn28556; gapfilling)
ATP + (R)-Lipoic acid + E2O-MONOMER <=> PPi + AMP + SUCB-LIPOATE (rxn28557; gapfilling)
2-Oxoglutarate + SUCB-LIPOATE <=> CO2 + SUCB-S-SUCCINYLDIHYDROLIPOATE (rxn28558; gapfilling)
L-Leucine + PD00353 <=> MONOMER0-155 (rxn28620; gapfilling)
alpha-D-Xylose + EG20253-MONOMER <=> MONOMER0-165 (rxn28621; gapfilling)
cAMP + PC00004 <=> CPLX0-226 (rxn28622; gapfilling)
5-Dehydrogluconate + G7891-MONOMER <=> MONOMER0-1301 (rxn28623; gapfilling)
L-Arginine + PC00005 <=> CPLX0-228 (rxn28624; gapfilling)
NADH + 2 NO + CPLX0-2 <=> H2O + NAD + Nitrous oxide + CPLX0-1 (rxn28625; gapfilling)
Sorbitol + PD00283 <=> MONOMER-56 (rxn28626; gapfilling)
Precursor Z + MONOMER0-4125 <=> Molybdopterin + EG11597-MONOMER (rxn28627; gapfilling)
HYXN + PC00033 <=> CPLX-123 (rxn28630; gapfilling)
alpha-L-Rhamnose + PD00222 <=> MONOMER-47 (rxn28632; gapfilling)
alpha-L-Rhamnose + PC00086 <=> CPLX-124 (rxn28633; gapfilling)
L-Tryptophan + PC00007 <=> CPLX-125 (rxn28634; gapfilling)
Choline + PD00251 <=> MONOMER0-49 (rxn28635; gapfilling)
Phosphoenolpyruvate + PD04099 <=> MONOMER-57 (rxn28636; gapfilling)
SALC + PD00364 <=> MONOMER-58 (rxn28637; gapfilling)
Pyruvate + EG11088-MONOMER <=> MONOMER-59 (rxn28638; gapfilling)
Melibiose + PD00208 <=> MONOMER0-161 (rxn28640; gapfilling)
L-Tyrosine + PD00413 <=> MONOMER0-162 (rxn28642; gapfilling)
Cyanate + PD00291 <=> MONOMER0-164 (rxn28643; gapfilling)
H2O + PHOSPHO-ARCB717 <=> Phosphate + ARCB-MONOMER (rxn28650; gapfilling)
EG11140-MONOMER + PHOSPHO-BARA-HIS <=> BARA-MONOMER + MONOMER0-1 (rxn28652; gapfilling)
FRUCTURONATE + EG20249-MONOMER <=> MONOMER0-2101 (rxn28655; gapfilling)
Glyoxalate + G6276-MONOMER <=> MONOMER0-2201 (rxn28658; gapfilling)
N-Acetyl-beta-D-glucosamine + PD00266 <=> MONOMER0-2261 (rxn28660; gapfilling)
Neu5Ac + G7678-MONOMER <=> MONOMER0-2341 (rxn28661; gapfilling)
(2S,3S)-2-hydroxybutane-1,2,3-tricarboxylate + G6195-MONOMER <=> MONOMER0-2421 (rxn28662; gapfilling)
D-Mannitol + PD00369 <=> MONOMER0-2461 (rxn28663; gapfilling)
G7575-MONOMER + MONOMER0-4171 <=> EG12658-MONOMER + MONOMER0-2741 (rxn28668; gapfilling)
L-Alanine + ALAS-MONOMER <=> CPLX0-7541 (rxn28674; gapfilling)
Acetyl-CoA + EG10873-MONOMER <=> CoA + MONOMER0-2811 (rxn28675; gapfilling)
Pyruvate + PD04099 <=> CPLX0-7605 (rxn28679; gapfilling)
Glyoxalate + CPLX0-7605 <=> CPLX0-7606 (rxn28680; gapfilling)
Fe+2 + PD00260 <=> CPLX0-7620 (rxn28690; gapfilling)
Uracil + PD01352 <=> CPLX0-7651 (rxn28704; gapfilling)
L-Lysine + CPLX0-7669 <=> CPLX0-7670 (rxn28705; gapfilling)
L-Arginine + CPLX0-7669 <=> CPLX0-7671 (rxn28706; gapfilling)
Xanthosine + EG11146-MONOMER <=> CPLX0-7681 (rxn28709; gapfilling)
L-Lactate + EG11962-MONOMER <=> CPLX0-7689 (rxn28711; gapfilling)
UDP-galactose + UDPglucuronate + GUANOSINE_DIPHOSPHATE_FUCOSE + UDP-GLUCOSE <=> colanic acid (rxn28712; gapfilling)
G6263-MONOMER + Cu(I) <=> CPLX0-7702 (rxn28714; gapfilling)
D-Serine + CPLX0-7713 <=> CPLX0-7714 (rxn28715; gapfilling)
(S)-2-Acetolactate + PD00200 <=> CPLX0-7715 (rxn28716; gapfilling)
peptidoglycan tetrapeptide, glycan chain 1 + EG10544-MONOMER <=> D-Alanine + peptidoglycan tripeptide-Lpp crosslink (rxn28717; gapfilling)
N-Ethylmaleimide + G6889-MONOMER <=> CPLX0-7716 (rxn28719; gapfilling)
Phenylacetyl-CoA + G6720-MONOMER <=> CPLX0-7729 (rxn28720; gapfilling)
L-Asparagine + CPLX0-7733 <=> CPLX0-7735 (rxn28721; gapfilling)
Arsenite + EG12235-MONOMER <=> CPLX0-7736 (rxn28722; gapfilling)
N-Acetyl-beta-muramate 6-phosphate + G7262-MONOMER <=> CPLX0-7746 (rxn28726; gapfilling)
4-hydroxy-2,3-pentanedione-5-phosphate + G6799-MONOMER <=> CPLX0-7750 (rxn28728; gapfilling)
NO + EG11212-MONOMER <=> CPLX0-7751 (rxn28729; gapfilling)
Homocysteine + CPLX0-7759 <=> CPLX0-7752 (rxn28730; gapfilling)
ATP + G6345-MONOMER <=> ADP + PHOSPHO-DPIB (rxn28733; gapfilling)
G6346-MONOMER + PHOSPHO-DPIB <=> G6345-MONOMER + PHOSPHO-DPIA (rxn28734; gapfilling)
NO + CPLX0-7756 <=> CPLX0-8047 (rxn28737; gapfilling)
Tartrate + EG12694-MONOMER <=> CPLX0-8048 (rxn28738; gapfilling)
ATP + G7345-MONOMER <=> ADP + MONOMER0-4141 (rxn28739; gapfilling)
EG11285-MONOMER + MONOMER0-4141 <=> G7345-MONOMER + MONOMER0-4147 (rxn28740; gapfilling)
Cytidine + CPLX0-7740 <=> CPLX0-8051 (rxn28741; gapfilling)
beta-D-Glucose <=> D-Glucose (rxn28742; gapfilling)
N-Acetyl-beta-muramate 6-phosphate + CPLX0-7745 <=> CPLX0-8054 (rxn28743; gapfilling)
ATP + 2,3-Dihydroxybenzoate + ENTB-CPLX <=> PPi + AMP + CPLX0-7849 (rxn28744; gapfilling)
ATP + EG12658-MONOMER <=> ADP + MONOMER0-4171 (rxn28746; gapfilling)
DCUR-MONOMER + PHOSPHO-DCUS-MONOMER <=> CPLX0-7721 + DCUS-MONOMER (rxn28747; gapfilling)
ATP + G6318-MONOMER <=> ADP + MONOMER0-4178 (rxn28748; gapfilling)
G6319-MONOMER + MONOMER0-4178 <=> G6318-MONOMER + MONOMER0-4180 (rxn28749; gapfilling)
Trehalose 6-phosphate + CPLX0-7854 <=> CPLX0-8056 (rxn28751; gapfilling)
Glycerol + PD03576 <=> CPLX0-8057 (rxn28752; gapfilling)
Thymine + PD01352 <=> CPLX0-8058 (rxn28753; gapfilling)
ATP + EVGS-MONOMER <=> ADP + MONOMER0-4184 (rxn28758; gapfilling)
MONOMER0-4184 <=> MONOMER0-4185 (rxn28759; gapfilling)
MONOMER0-4185 <=> PHOSPHO-EVGS (rxn28760; gapfilling)
PHOSPHO-UHPB + UHPA-MONOMER <=> CPLX0-7754 + UHPB-MONOMER (rxn28761; gapfilling)
KDPE-MONOMER + PHOSPHO-KDPD <=> CPLX0-7795 + KDPD-MONOMER (rxn28762; gapfilling)
ATP + ATOS-MONOMER <=> ADP + PHOSPHO-ATOS (rxn28763; gapfilling)
OMPR-MONOMER + PHOSPHO-ENVZ <=> ENVZ-MONOMER + PHOSPHO-OMPR (rxn28764; gapfilling)
EG12385-MONOMER + MONOMER0-4194 <=> MONOMER0-4189 + RCSC-MONOMER (rxn28766; gapfilling)
PHOSPHO-RCSC <=> MONOMER0-4194 (rxn28767; gapfilling)
MONOMER0-4189 + RCSB-MONOMER <=> CPLX0-7884 + EG12385-MONOMER (rxn28768; gapfilling)
ATP + TORS-CPLX <=> ADP + PHOSPHO-TORS (rxn28771; gapfilling)
PHOSPHO-TORS850 + TORR-CPLX <=> PHOSPHO-TORR + TORS-CPLX (rxn28772; gapfilling)
ATP + (R)-beta-lysine + EG12099-MONOMER <=> PPi + AMP + MONOMER0-4200 (rxn28773; gapfilling)
ATP + GLNL-CPLX <=> ADP + PROTEIN-NRIIP (rxn28774; gapfilling)
GLNG-CPLX + PROTEIN-NRIIP <=> GLNL-CPLX + PROTEIN-NRIP (rxn28775; gapfilling)
ATP + PROTEIN-CHEA <=> ADP + MONOMER0-4206 (rxn28776; gapfilling)
CHEY-MONOMER + MONOMER0-4206 <=> PHOSPHO-CHEY + PROTEIN-CHEA (rxn28777; gapfilling)
CHEB-MONOMER + MONOMER0-4206 <=> PHOSPHO-CHEB + PROTEIN-CHEA (rxn28778; gapfilling)
PHOSPHO-BARA-ASP <=> PHOSPHO-BARA-HIS (rxn28779; gapfilling)
MONOMER0-4210 <=> PHOSPHO-BARA-ASP (rxn28780; gapfilling)
Diacylglycerol-Prolipoproteins + Phospholipids <=> Lysophospholipids + EG10544-MONOMER (rxn28782; gapfilling)
Guanosine 3',5'-bis(diphosphate) + EG10230-MONOMER <=> CPLX0-8070 (rxn28783; gapfilling)
Phosphoenolpyruvate + PTSI-MONOMER <=> Pyruvate + PTSI-PHOSPHORYLATED (rxn28784; gapfilling)
PTSH-MONOMER + PTSI-PHOSPHORYLATED <=> PTSH-PHOSPHORYLATED + PTSI-MONOMER (rxn28785; gapfilling)
H2O + L-Methionine-sulfoxides => H2O2 + L-Methionine (rxn28786; gapfilling)
NAD + beta D-Galactose <=> NADH + H+ + 3-Keto-beta-D-galactose (rxn28788; gapfilling)
G6569-MONOMER + Cu(I) <=> CPLX0-8074 (rxn28789; gapfilling)
7 H+ + Nitrite + 6 e- <=> 2 H2O + NH3 (rxn28790; gapfilling)
UTP + PROTEIN-PII2 <=> PPi + URIDYLYL-PII2 (rxn28794; gapfilling)
URIDYLYL-PII2 <=> UMP + PROTEIN-PII2 (rxn28795; gapfilling)
H2O + HYXN => 2 H+ + XAN (rxn28797; gapfilling)
Glycolate + G7546-MONOMER <=> MONOMER0-562 (rxn28798; gapfilling)
2 Geranylgeranyl diphosphate => 2 PPi + Phytoene (rxn28800; gapfilling)
zeta-Carotene => 4 H+ + Lycopene (rxn28801; gapfilling)
Phytoene => 4 H+ + 99-DI-CIS-ZETA-CAROTENE (rxn28806; gapfilling)
CPD2GG-5266 <=> bayogenin (rxn28816; gapfilling)
7-methoxy, 4',5,6,7-tetrahydroxyisoflavone => 3 H+ + Irilone (rxn28818; gapfilling)
6-methoxy, 4',5,6,7-tetrahydroxyisoflavone => 3 H+ + Irilone (rxn28819; gapfilling)
S-Adenosyl-L-methionine + 4',2,6,7-tetrahydroxyisoflavone => S-Adenosyl-homocysteine + H+ + 4'-methoxy, 2,6,7-trihydroxyisoflavone (rxn28821; gapfilling)
4'-methoxy, 2,6,7-trihydroxyisoflavone <=> 4'-methoxy, 6,7-dihydroxyisoflavone (rxn28822; gapfilling)
S-Adenosyl-L-methionine + 4'-methoxy, 6,7-dihydroxyisoflavone => S-Adenosyl-homocysteine + H+ + alfalone (rxn28823; gapfilling)
CPD2GG-5266 <=> CPD2GG-5240 (rxn28826; gapfilling)
CPD2GG-5266 => (3-beta,4-alpha)-3,23-Dihydroxyolean-12-en-28-oic acid (rxn28827; gapfilling)
CPD2GG-5240 <=> 3-glc-glc-rha, 28-glc medicagenic acid (rxn28828; gapfilling)
Squalene 2,3-oxide => CPD2GG-5266 (rxn28829; gapfilling)
3-glc-ara, 28-glc hederagenin => (3-beta,4-alpha)-3,23-Dihydroxyolean-12-en-28-oic acid (rxn28833; gapfilling)
CPD2GG-5240 <=> 3-glc, 28-ara-rha-xyl medicagenic acid (rxn28835; gapfilling)
CPD2GG-5240 <=> 3-glc, 28-glc medicagenic acid (rxn28836; gapfilling)
CoA + PPi + AMP + 3-glc, 28-glc-malonyl medicagenic acid => H2O + ATP + Malonyl-CoA + 3-glc, 28-glc medicagenic acid (rxn28837; gapfilling)
CPD2GG-5240 <=> 3-glc-glc-medicagenic acid (rxn28838; gapfilling)
4alpha-Methylzymosterol-4-carboxylate => CO2 + H+ + 3-Keto-4-methylzymosterol (rxn28841; gapfilling)
H2O + ATP + L-Glutamine + L-aspartyl-tRNAAsn <=> ADP + Phosphate + L-Glutamate + 2 H+ + Charged-ASN-tRNAs (rxn28842; gapfilling)
4 CoA + 3 CO2 + 2,4-dihydroxy-6-[(8Z)-pentadec-8-en-1-yl]benzoate => 3 H+ + 3 Malonyl-CoA + 16:1-delta9-CoA (rxn28844; gapfilling)
CPD4FS-4 => Feruloyl-CoA (rxn28848; gapfilling)
syn-CDP <=> endo-stemarene (rxn28850; gapfilling)
ent-cassa-12,15-diene-3alpha-ol-11-keto <=> ent-cassa-12,15-diene-2,3alpha-ol-11-keto (rxn28859; gapfilling)
ent-cassa-12,15-diene-3alpha-ol <=> ent-cassa-12,15-diene-3alpha-ol-11-keto (rxn28860; gapfilling)
syn-CDP => 3 H+ + Geranylgeranyl diphosphate (rxn28865; gapfilling)
syn-CDP <=> 9beta-hydroxy-pimara-7,15-diene (rxn28866; gapfilling)
9beta-hydroxy-pimara-7,15-diene <=> 3beta-Hydroxy-9beta-pimara-7,15-dien-19,6beta-olide (rxn28867; gapfilling)
3beta-Hydroxy-9beta-pimara-7,15-dien-19,6beta-olide => 2 H+ + momilactone A (rxn28868; gapfilling)
momilactone A <=> momilactone B (rxn28869; gapfilling)
S-Adenosyl-L-methionine + 1,2-Diacyl-sn-glycerol <=> S-Adenosyl-homocysteine + CPD4LZ-25 (rxn28875; gapfilling)
H2O + Histamine + O2- => NH3 + H2O2 + H+ + Imidazole acetaldehyde (rxn28876; gapfilling)
O2 + Lathosterol + NAD(P)H <=> H2O + Provitamin D3 + NAD(P) (rxn28881; gapfilling)
GSH + Cyanidin 3-O-glucoside <=> GST-cyanidin-3-glucoside (rxn28898; gapfilling)
HBP => 4 H+ + beta-D-Fructose 1,6-bisphosphate (rxn28903; gapfilling)
2 H2O + HBP => 2 Phosphate + 4 H+ + hamamelose (rxn28904; gapfilling)
hamamelose => 2-Carboxy-D-arabinitol (rxn28905; gapfilling)
H+ + 4-Hydroxybenzoate + Solanesyl diphosphate => PPi + 3-nonaprenyl-4-hydroxybenzoate (rxn28907; gapfilling)
Squalene 2,3-oxide => CPDQT-50 (rxn28912; gapfilling)
H+ + dotriacontanal <=> CO + Hentriacontane (rxn28931; gapfilling)
H+ + hexacosanal <=> CO + n-pentacosane (rxn28932; gapfilling)
H+ + octacosanal <=> CO + heptacosane (rxn28933; gapfilling)
H+ + tetracosanal <=> CO + Tricosane (rxn28934; gapfilling)
H+ + tetratriacontanal <=> CO + Tritriacontane (rxn28935; gapfilling)
H+ + triacontanal <=> CO + Nonacosane (rxn28936; gapfilling)
Nonacosane => 14-nonacosanol (rxn28937; gapfilling)
Nonacosane => 15-nonacosanol (rxn28938; gapfilling)
heptacosane => 13-heptacosanol (rxn28939; gapfilling)
heptacosane => 14-heptacosanol (rxn28940; gapfilling)
Hentriacontane => 15-hentriacontanol (rxn28941; gapfilling)
Hentriacontane => 16-hentriacontanol (rxn28942; gapfilling)
5-Oxoproline => gamma-Glutamylcysteine (rxn28949; gapfilling)
gamma-Glutamylcysteine => GSH (rxn28950; gapfilling)
NADPH + 3 H+ + Fatty-Acyl-CoA <=> NADP + CoA + Primary-Alcohols (rxn28952; gapfilling)
O2 + H+ + Linolenate <=> (9Z,12Z,15Z)-2-hydroperoxyoctadeca-9,12,15-trienoic acid (rxn28960; gapfilling)
CoA + 1-(9Z-hexadecenoyl)-glycero-3-phosphate => 2 H+ + Glycerol-3-phosphate + 16:1-delta9-CoA (rxn28967; gapfilling)
Glycerol-3-phosphate + cis-octadec-9-enoyl-coa => CoA + 1-Acyl-sn-glycerol 3-phosphate (rxn28970; gapfilling)
H+ + 1-Acyl-sn-glycerol 3-phosphate + Palmitoyl-ACP <=> ACP + 1-(9Z-octadecenoyl)-2-hexadecanoyl-sn-glycero-3-phosphate (rxn28973; gapfilling)
2 H+ + Glycerol-3-phosphate + Oleoyl-ACPs <=> 1-Acyl-sn-glycerol 3-phosphate + ACP (rxn28974; gapfilling)
Glycerol-3-phosphate + CDP-1,2-dioctadecenoylglycerol => CMP + H+ + 1-18:1(9Z)-2-18:1(9Z)-phosphatidylglycerophosphate (rxn28975; gapfilling)
S-Adenosyl-L-methionine + Reduced-flavodoxins + KETOBUTFORMLY-INACT-MONOMER <=> 5'-Deoxyadenosine + Oxidized-flavodoxins + KETOBUTFORMLY-MONOMER (rxn29005; gapfilling)
L-Cysteine + THIS-COAMP-MONOMER <=> AMP + L-Alanine + THIS-COSH-MONOMER (rxn29008; gapfilling)
PHOSPHO-TORASP <=> PHOSPHO-TORS850 (rxn29014; gapfilling)
PHOSPHO-TORS <=> PHOSPHO-TORASP (rxn29015; gapfilling)
(CH3)3NO + TORT-MONOMER <=> BOUND-TORT (rxn29016; gapfilling)
NADP + ACYL-COA + Saturated-Fatty-Acyl-CoA <=> NADPH + TRANS-D2-ENOYL-COA (rxn29920; gapfilling)
S-Adenosyl-L-methionine + Some-tRNA <=> S-Adenosyl-homocysteine + tRNA containing N2-methylguanine (rxn29926; gapfilling)
S-Adenosyl-L-methionine + tRNA-Holder <=> S-Adenosyl-homocysteine + tRNA containing N1-methyladenine (rxn29927; gapfilling)
CTP <=> PPi + tRNAs-with-CCA (rxn29929; gapfilling)
S-Adenosyl-L-methionine + tRNA-Holder <=> S-Adenosyl-homocysteine + tRNA containing 5-methylcytosine (rxn29930; gapfilling)
S-Adenosyl-L-methionine + tRNA-Holder <=> S-Adenosyl-homocysteine + tRNA containing N1-methylguanine (rxn29931; gapfilling)
S-Adenosyl-L-methionine + tRNA-Holder <=> S-Adenosyl-homocysteine + tRNA containing N2-methylguanine (rxn29932; gapfilling)
Some-tRNA + IPP <=> PPi + tRNA-Containing-6Isopentenyladenosine (rxn29933; gapfilling)
ATP + UHPB-MONOMER <=> ADP + PHOSPHO-UHPB (rxn29939; gapfilling)
beta-D-Glucose 6-phosphate + UHPC-MONOMER <=> GLU-UHPC (rxn29940; gapfilling)
H2O + L-Asparagine => NH3 + L-Aspartate (rxn29950; gapfilling)
H2O + L-Glutamine => NH3 + L-Glutamate (rxn29962; gapfilling)
H2O + O2 + Phenethylamine => NH3 + H2O2 + alpha-Tolualdehyde (rxn29966; gapfilling)
H2O + O2 + Aminoacetone => NH3 + H2O2 + 2-Oxopropanal (rxn29982; gapfilling)
H2O + N-Acetylornithine <=> Acetate + Ornithine (rxn29983; gapfilling)
CoA + apoprotein [acyl carrier protein] <=> Adenosine 3-5-bisphosphate + ACP (rxn29984; gapfilling)
H2O + H+ + Adenosine => NH3 + Inosine (rxn29985; gapfilling)
H2O + H+ + Adenine => NH3 + HYXN (rxn29986; gapfilling)
N(omega)-(L-Arginino)succinate => L-Arginine + Fumarate (rxn29990; gapfilling)
PPi + AMP + H+ + N(omega)-(L-Arginino)succinate => ATP + L-Aspartate + Citrulline (rxn29991; gapfilling)
ATP + NH3 + L-Aspartate => PPi + AMP + H+ + L-Asparagine (rxn29993; gapfilling)
L-Aspartate <=> NH3 + Fumarate (rxn29994; gapfilling)
ATP + CO2 + NH3 <=> ADP + 2 H+ + Carbamoylphosphate (rxn29996; gapfilling)
H2O + H+ + Cytosine => NH3 + Uracil (rxn29997; gapfilling)
H2O + D-Cysteine => NH3 + Pyruvate + H+ + H2S (rxn29999; gapfilling)
H2O + L-Cysteine => NH3 + Pyruvate + H+ + H2S (rxn30000; gapfilling)
H2O + L-Cystathionine => NH3 + Pyruvate + Homocysteine (rxn30001; gapfilling)
H2O + H+ + Cytidine => NH3 + Uridine (rxn30003; gapfilling)
H2O + H+ + dCTP => NH3 + dUTP (rxn30006; gapfilling)
H2O + H+ + Deoxycytidine => NH3 + Deoxyuridine (rxn30007; gapfilling)
NAD + 2,3-Dihydro-2,3-dihydroxybenzoate => NADH + H+ + 2,3-Dihydroxybenzoate (rxn30008; gapfilling)
Dihydroneopterin <=> Glycolaldehyde + 6-hydroxymethyl dihydropterin (rxn30011; gapfilling)
H2O + H+ + 2,5-Diamino-6-(5'-phosphoribosylamino)-4-pyrimidineone => NH3 + 5-Amino-6--5-phosphoribosylaminouracil (rxn30012; gapfilling)
H2O + Dihydroneopterin monophosphate => Phosphate + H+ + Dihydroneopterin (rxn30013; gapfilling)
PPi + Dihydroneopterin monophosphate => H2O + 7,8-Dihydroneopterin 3'-triphosphate (rxn30014; gapfilling)
ACP + KDO(2)-lipid IV(A) with laurate => 2 H+ + kdo2-lipid iva + Dodecanoyl-ACP (rxn30015; gapfilling)
Myristoyl-ACPs + KDO(2)-lipid IV(A) with laurate <=> 2 H+ + kdo2-lipid a + ACP (rxn30016; gapfilling)
Aminoethanol => NH3 + Acetaldehyde (rxn30017; gapfilling)
H2O + D-Glucosamine phosphate <=> NH3 + D-fructose-6-phosphate (rxn30021; gapfilling)
ATP + NH3 + L-Glutamate => ADP + Phosphate + L-Glutamine + H+ (rxn30022; gapfilling)
H2O + NADP + L-Glutamate <=> NADPH + NH3 + 2-Oxoglutarate + H+ (rxn30023; gapfilling)
NAD + Glycine + Tetrahydrofolate => NADH + CO2 + NH3 + 5-10-Methylenetetrahydrofolate (rxn30025; gapfilling)
NADPH + 2 H+ + GMP => NADP + NH3 + IMP (rxn30029; gapfilling)
H2O + H+ + Guanine => NH3 + XAN (rxn30031; gapfilling)
ATP + 6-hydroxymethyl dihydropterin <=> AMP + H+ + 2-Amino-4-hydroxy-6-hydroxymethyl-7-8-dihydropteridinediphosphate (rxn30033; gapfilling)
H2O + CO2 + C'-(3-Indolyl)-glycerol 3-phosphate => 2 H+ + 1-(2-carboxyphenylamino)-1-deoxyribulose 5-phosphate (rxn30035; gapfilling)
UDP-2,3-bis(3-hydroxytetradecanoyl)glucosamine + 2,3-Bis(3-hydroxytetradecanoyl)-beta-D-glucosaminyl 1-phosphate => UDP + 2 H+ + Lipid A disaccharide (rxn30036; gapfilling)
5-Methylthio-5-deoxy-D-ribose 1-phosphate => H+ + methylthioribulose-1-phosphate (rxn30037; gapfilling)
ADP + 5-Methylthio-5-deoxy-D-ribose 1-phosphate => ATP + 5-Methylthio-D-ribose (rxn30038; gapfilling)
H2O + Nicotinamide ribonucleotide => NH3 + Nicotinate ribonucleotide (rxn30040; gapfilling)
H2O + Nicotinamide => NH3 + Niacin (rxn30041; gapfilling)
Carbamoylphosphate + Ornithine <=> Phosphate + H+ + Citrulline (rxn30043; gapfilling)
H+ + Ornithine => CO2 + Putrescine (rxn30044; gapfilling)
H2O + O2 + Pyridoxamine phosphate => NH3 + Pyridoxal phosphate + H2O2 (rxn30055; gapfilling)
3-4-dihydroxy-2-butanone4-phosphate + 4-(1-D-Ribitylamino)-5-aminouracil => 2 H2O + Phosphate + 6-7-Dimethyl-8--1-D-ribityllumazine (rxn30056; gapfilling)
Riboflavin + 4-(1-D-Ribitylamino)-5-aminouracil => 2 6-7-Dimethyl-8--1-D-ribityllumazine (rxn30057; gapfilling)
ATP + D-Ribose => ADP + H+ + alpha-D-Ribose 5-phosphate (rxn30058; gapfilling)
D-Serine => NH3 + Pyruvate (rxn30060; gapfilling)
L-Serine => NH3 + Pyruvate (rxn30061; gapfilling)
(1S,6R)-2-succinyl-6-hydroxy-2,4-cyclohexadiene-1-carboxylate => H2O + Succinylbenzoate (rxn30062; gapfilling)
D-Tagatose 1,6-biphosphate => 2 H+ + Glycerone-phosphate + Glyceraldehyde3-phosphate (rxn30063; gapfilling)
L-Threonine => NH3 + 2-Oxobutyrate (rxn30064; gapfilling)
H2O + L-Tryptophan <=> NH3 + Pyruvate + indol (rxn30065; gapfilling)
L-Serine + C'-(3-Indolyl)-glycerol 3-phosphate => H2O + L-Tryptophan + H+ + Glyceraldehyde3-phosphate (rxn30066; gapfilling)
C'-(3-Indolyl)-glycerol 3-phosphate => H+ + Glyceraldehyde3-phosphate + indol (rxn30067; gapfilling)
H2O + 2 H+ + Ureidoglycolate => CO2 + 2 NH3 + Glyoxalate (rxn30069; gapfilling)
H2O + L-Arginine => NH3 + Citrulline (rxn30071; gapfilling)
ATP + NH3 + UTP <=> ADP + Phosphate + CTP + 2 H+ (rxn30073; gapfilling)
H2O + H+ + dCMP => NH3 + dUMP (rxn30074; gapfilling)
H2O + NAD + L-Glutamate <=> NADH + NH3 + 2-Oxoglutarate + H+ (rxn30075; gapfilling)
ATP + NH3 + XMP => PPi + AMP + 2 H+ + GMP (rxn30076; gapfilling)
2 Putrescine <=> NH3 + Homospermidine (rxn30077; gapfilling)
H2O + L-Methionine => NH3 + 2-Oxobutyrate + MTTL (rxn30078; gapfilling)
Adenine + 5-Methylthio-5-deoxy-D-ribose 1-phosphate => Phosphate + H+ + 5-Methylthioadenosine (rxn30079; gapfilling)
Ornithine <=> NH3 + L-Proline (rxn30080; gapfilling)
L-Glutamate + N-Acetylornithine <=> N-Acetyl-L-glutamate + Ornithine (rxn30081; gapfilling)
H2O + L-Arginine => Urea + Ornithine (rxn30090; gapfilling)
2-Oxoglutarate + Ornithine <=> L-Glutamate + L-Glutamate5-semialdehyde (rxn30091; gapfilling)
PPi + cdpdag_BS => CTP + 12dag3p_BS (rxn30092; gapfilling)
L-Serine + cdpdag_BS => CMP + H+ + ps_BS (rxn30097; gapfilling)
S-Adenosyl-L-methionine + psetha_BS <=> S-Adenosyl-homocysteine + H+ + Phosphatidyl-N-methylethanolamine (rxn30099; gapfilling)
CDPcholine + 12dgr_BS <=> CMP + Lecithin (rxn30101; gapfilling)
Phosphatidylglycerol + cdpdag_BS <=> CMP + Cardiolipin (rxn30102; gapfilling)
CoA + Triglyceride <=> Acyl-CoA + 12dgr_BS (rxn30105; gapfilling)
H2O + 12dag3p_BS => Phosphate + H+ + 12dgr_BS (rxn30106; gapfilling)
CMP + H+ + psetha_BS => CDPethanolamine + 12dgr_BS (rxn30109; gapfilling)
PPi + Geranylgeranyl diphosphate => Isopentenyldiphosphate + DMAPP (rxn30110; gapfilling)
Isopentenyldiphosphate + Geranylgeranyl diphosphate => PPi + Farnesyldiphosphate (rxn30111; gapfilling)
D-fructose-1,6-bisphosphate => Glycerone-phosphate + sn-glycero-3-Phospho-1-inositol (rxn30127; gapfilling)
Glycerol-3-phosphate + Acyl-CoA <=> CoA + Acyl-sn-glycerol 3-phosphate (rxn30134; gapfilling)
H2O + Lecithin <=> Phosphocholine + 12dgr_BS (rxn30147; gapfilling)
D-Glucosamine phosphate => N-Acetyl-D-glucosamine1-phosphate (rxn30178; gapfilling)
Glycerol-3-phosphate + cdpdag_BS => CMP + pglyp_BS (rxn30183; gapfilling)
L-Inositol + cdpdag_BS <=> CMP + Phosphatidylinositol (rxn30184; gapfilling)
Acyl-CoA + Acyl-sn-glycerol 3-phosphate <=> CoA + 12dag3p_BS (rxn30196; gapfilling)
H2O + Lecithin <=> Choline + 12dag3p_BS (rxn30197; gapfilling)
D-fructose-6-phosphate + D-Erythrose4-phosphate => Sedoheptulose7-phosphate + sn-glycero-3-Phospho-1-inositol (rxn30198; gapfilling)
NADH + 1,3-Bisphospho-D-glycerate => NAD + Phosphate + sn-glycero-3-Phospho-1-inositol (rxn30199; gapfilling)
D-Xylulose5-phosphate + alpha-D-Ribose 5-phosphate => Sedoheptulose7-phosphate + sn-glycero-3-Phospho-1-inositol (rxn30200; gapfilling)
Glycerone-phosphate => sn-glycero-3-Phospho-1-inositol (rxn30201; gapfilling)
L-Serine + C'-(3-Indolyl)-glycerol 3-phosphate => H2O + L-Tryptophan + sn-glycero-3-Phospho-1-inositol (rxn30202; gapfilling)
H2O + 3-carboxyhex-2-enedioate => 3 H+ + Homocitrate (rxn30206; gapfilling)
H2O + pglyp_BS <=> Phosphate + H+ + Phosphatidylglycerol (rxn30211; gapfilling)
Glycerol-3-phosphate + CDP-diacylglycerol <=> CMP + Phosphatidylglycerophosphate (Ecoli) (rxn30221; gapfilling)
(nothing) => 4-Hydroxy-benzylalcohol (rxn30282; gapfilling)
H2O + NAD + L-Alanine <=> NADH + NH3 + Pyruvate + H+ (rxn30302; gapfilling)
H2O + O2 + L-Aspartate => NH3 + H2O2 + Oxaloacetate (rxn30304; gapfilling)
H2O + Cystathionine => NH3 + L-Cysteine + 2-Oxobutyrate (rxn30306; gapfilling)
H2O + O2 + D-Alanine => NH3 + Pyruvate + H2O2 (rxn30307; gapfilling)
H2O + CTP + H+ => NH3 + UTP (rxn30308; gapfilling)
H2O + 2,5-Diamino-6-(5'-phosphoribosylamino)-4-pyrimidineone => NH3 + 5-Amino-6--5-phosphoribosylaminouracil (rxn30309; gapfilling)
Tetrahydrofolate + S-Aminomethyldihydrolipoylprotein <=> NH3 + 5-10-Methylenetetrahydrofolate + Dihydrolipolprotein (rxn30312; gapfilling)
PPi + Formate + H+ + 2,5-Diamino-6-(5'-phosphoribosylamino)-4-pyrimidineone => 3 H2O + GTP (rxn30315; gapfilling)
ADP + Phosphate + (S)-2-Methyl-3-oxopropanoyl-CoA => ATP + Propionyl-CoA + H2CO3 (rxn30319; gapfilling)
H2O + 2 H+ + Urea => CO2 + 2 NH3 (rxn30324; gapfilling)
H2O + 3 H+ + Allophanate => 2 CO2 + 2 NH3 (rxn30346; gapfilling)
H2O + 4-Guanidinobutanamide => NH3 + 4-Guanidinobutanoate (rxn30347; gapfilling)
H2O + O2 + N-Acetylputrescine => NH3 + H2O2 + N4-Acetylaminobutanal (rxn30351; gapfilling)
Sphinganine + tetracosanoyl-CoA  (n-C24:0CoA) => CoA + H+ + Ceramide-1 Sphinganine:n-C24:0) (rxn30358; gapfilling)
2 H2O + 3-Indoleacetonitrile <=> NH3 + Indoleacetate (rxn30415; gapfilling)
2 H2O + H+ + 4-Amino-4-cyanobutanoic acid <=> NH3 + L-Glutamate (rxn30416; gapfilling)
H2O + 0.005 Lecithin <=> H+ + 0.27 Palmitate + 0.5 Glycerophosphocholine + 0.05 ocdca + 0.02 Decanoate + 0.06 ddca + 0.1 Myristic acid + 0.17 hexadecenoate + 0.24 octadecenoate + 0.09 octadecynoate (rxn30421; gapfilling)
14 NADPH + 13 H+ + Acetoacetyl-ACP + 7 Malonyl-acyl-carrierprotein- <=> 8 H2O + 14 NADP + 7 CO2 + 7 ACP + Octadecynoyl-ACP (rxn30458; gapfilling)
12 NADPH + 19 H+ + Acetoacetyl-ACP + 7 Malonyl-acyl-carrierprotein- <=> 8 H2O + 12 NADP + 7 CO2 + 7 ACP + Octadecatetraenoyl-ACP (n-C18:4ACP) (rxn30459; gapfilling)
H2O + 0.02 CDP diacylglycerol (S. typhimurium) => CMP + 2 H+ + 0.02 Phosphatidate (S. typhimurium) (rxn30462; gapfilling)
H2O + ATP + 0.5 NADH + H+ + Cob(I)yrinate diamide => 0.5 NAD + Phosphate + PPi + Adenosyl cobyrinate diamide (rxn30469; gapfilling)
ADP + H+ + 0.02 Phosphatidate (S. typhimurium) => ATP + 0.02 1,2 diacylglycerol (S. typhimurium) (rxn30475; gapfilling)
PPi + 0.02 CDP diacylglycerol (S. typhimurium) => CTP + H+ + 0.02 Phosphatidate (S. typhimurium) (rxn30476; gapfilling)
5 H2O + ATP + 5 NAD + 6 CoA + 5 FAD + ddca <=> 5 NADH + PPi + AMP + 6 Acetyl-CoA + 5 H+ + 5 FADH2 (rxn30478; gapfilling)
5 H2O + ATP + 5 NAD + 6 CoA + 5 FAD + Tridecanoate <=> 5 NADH + PPi + AMP + 5 Acetyl-CoA + 5 H+ + Propionyl-CoA + 5 FADH2 (rxn30479; gapfilling)
L-Histidine <=> NH3 + Urocanate (rxn30486; gapfilling)
NADP + L-Inositol <=> NADPH + H+ + 2-Inosose (rxn30488; gapfilling)
H2O + 0.02 acyl-glycerolphosphoglycerol (S. typhimurium) => H+ + 0.69 Palmitate + 0.02 ocdca + Glycerophosphoglycerol + 0.13 Myristic acid + 0.04 hexadecenoate + 0.03 octadecenoate + 0.03 octadecynoate + 0.06 Octadecatetraenoic acid (n-C18:4) (rxn30489; gapfilling)
H2O + 0.02 acyl-glycerophosphoethanolamine (S. typhimurium) => H+ + 0.69 Palmitate + Glycerophosphoethanolamine + 0.02 ocdca + 0.13 Myristic acid + 0.04 hexadecenoate + 0.03 octadecenoate + 0.03 octadecynoate + 0.06 Octadecatetraenoic acid (n-C18:4) (rxn30490; gapfilling)
5 ADP + 5 UDP + 9 H+ + di-trans,poly-cis-Undecaprenyl phosphate + 0.04 1,2 diacylglycerol (S. typhimurium) + lipopolysaccharide core in salmonella => 2 ATP + 2 UDP-glucose + UDP-N-acetylglucosamine + 2 UDP-galactose + kdo2-lipid a + 3 ADP-L-glycero-D-manno-heptose + undecaprenyl phosphate-4-amino-4-deoxy-L-arabinose + 0.04 Phosphatidylethanolamine (S. typhimurium) (rxn30492; gapfilling)
GSH + NO <=> H+ + GSNO (rxn30499; gapfilling)
CoA + Undecaprenyl diphosphate galactose-rhamnose-mannose-abequose-acetyl => Acetyl-CoA + Undecaprenyl diphosphate galactose-rhamnose-mannose-abequose (rxn30505; gapfilling)
H2O + 0.02 Phosphatidate (S. typhimurium) => Phosphate + 0.02 1,2 diacylglycerol (S. typhimurium) (rxn30510; gapfilling)
Glycerol-3-phosphate + 0.08 Hexadecenoyl-ACP + 0.04 Octadecanoyl-ACP + 0.06 Octadecynoyl-ACP + 1.38 Palmitoyl-ACP + 0.26 Myristoyl-ACPs + 0.06 cis-octadec-11-enoyl-[acyl-carrier protein] + 0.12 Octadecatetraenoyl-ACP (n-C18:4ACP) <=> 2 ACP + 0.02 Phosphatidate (S. typhimurium) (rxn30511; gapfilling)
CoA + Pyruvate + H+ + flavodoxin (oxidized) <=> CO2 + Acetyl-CoA + flavodoxin (reduced) (rxn30514; gapfilling)
H2O + 0.02 Phosphatidylglycerophosphate (S. typhimurium) => Phosphate + 0.02 Phosphatidylglycerol (S. typhimurium) (rxn30515; gapfilling)
Glycerol-3-phosphate + 0.02 CDP diacylglycerol (S. typhimurium) => CMP + H+ + 0.02 Phosphatidylglycerophosphate (S. typhimurium) (rxn30516; gapfilling)
H2O + 0.02 Phosphatidylglycerol (S. typhimurium) => H+ + 0.69 Palmitate + 0.02 ocdca + 0.13 Myristic acid + 0.04 hexadecenoate + 0.03 octadecenoate + 0.03 octadecynoate + 0.02 acyl-glycerolphosphoglycerol (S. typhimurium) + 0.06 Octadecatetraenoic acid (n-C18:4) (rxn30517; gapfilling)
H2O + 0.02 Phosphatidylethanolamine (S. typhimurium) => H+ + 0.69 Palmitate + 0.02 ocdca + 0.13 Myristic acid + 0.04 hexadecenoate + 0.03 octadecenoate + 0.03 octadecynoate + 0.02 acyl-glycerophosphoethanolamine (S. typhimurium) + 0.06 Octadecatetraenoic acid (n-C18:4) (rxn30518; gapfilling)
H+ + 0.02 Phosphatidylserine (S. typhimurium) => CO2 + 0.02 Phosphatidylethanolamine (S. typhimurium) (rxn30520; gapfilling)
L-Serine + 0.02 CDP diacylglycerol (S. typhimurium) => CMP + H+ + 0.02 Phosphatidylserine (S. typhimurium) (rxn30521; gapfilling)
H+ + CDP + Undecaprenyl diphosphate galactose-rhamnose-mannose-abequose => CDP-abequose + Undecaprenyl diphosphate galactose-rhamnose-mannose (rxn30535; gapfilling)
UMP + Undecaprenyl diphosphate galactose => UDP-galactose + di-trans,poly-cis-Undecaprenyl phosphate (rxn30536; gapfilling)
GDP + H+ + Undecaprenyl diphosphate galactose-rhamnose-mannose => GDP-mannose + Undecaprenyl diphosphate galactose-rhamnose (rxn30537; gapfilling)
H+ + dTDP + Undecaprenyl diphosphate galactose-rhamnose => dTDP-rhamnose + Undecaprenyl diphosphate galactose (rxn30538; gapfilling)
UDP + undecaprenyl phosphate-4-amino-4-deoxy-L-arabinose => UDP-L-Ara4N + di-trans,poly-cis-Undecaprenyl phosphate (rxn30539; gapfilling)
H2O + Maleamate => NH3 + Maleate (rxn30544; gapfilling)
NAD + 3-Hydroxyisobutyrate <=> NADH + H+ + (S)-Methylmalonate semialdehyde (rxn30548; gapfilling)
H2O + NAD + L-Isoleucine <=> NADH + NH3 + H+ + 3MOP (rxn30549; gapfilling)
H2O + NAD + L-Leucine <=> NADH + NH3 + H+ + 4MOP (rxn30550; gapfilling)
NADPH + O2 + Kaurenic acid => NADP + (-)-Kaur-16-en-7beta-ol-19-oic acid (rxn30559; gapfilling)
NADPH + O2 + (-)-ABA => NADP + 8'-Hydroxyabscisate (rxn30561; gapfilling)
NADP + Phosphate + Glyceraldehyde3-phosphate => NADPH + 2 H+ + DPG (rxn30562; gapfilling)
NADP + Glyceraldehyde3-phosphate => NADPH + 3-Phosphoglycerate (rxn30563; gapfilling)
ribose-5-phosphate + L-Xylulose 5-phosphate <=> Glyceraldehyde3-phosphate + Sedoheptulose7-phosphate (rxn30570; gapfilling)
Acetyl-CoA + 3-Methyl-2-oxobutanoate => CoA + 2-Isopropylmalate (rxn30571; gapfilling)
Tetrahydrofolate + Trimethylsulfonium <=> 5-Methyltetrahydrofolate + CPD-7670 (rxn30572; gapfilling)
S-Adenosyl-L-methionine + 3-demethylubiquinol-9 <=> S-Adenosyl-homocysteine + 3 H+ + Ubiquinone-9 (rxn30573; gapfilling)
UDP-glucose + DOLICHOLP <=> UDP + CPD-166 (rxn30574; gapfilling)
H2O + Phosphoenolpyruvate => 2-Phospho-D-glycerate (rxn30576; gapfilling)
D-Erythrose4-phosphate + L-Xylulose 5-phosphate <=> Glyceraldehyde3-phosphate + beta-D-Fructose 6-phosphate (rxn30577; gapfilling)
H2O + 3-Methyl-2-oxobutanoate + 5-10-Methylenetetrahydrofolate => Tetrahydrofolate + 2-Dehydropantoate (rxn30578; gapfilling)
H2O + L-3-Cyanoalanine => L-Asparagine (rxn30579; gapfilling)
H2O + 3-Dehydroshikimate => 5-Dehydroquinate (rxn30580; gapfilling)
3-Hydroxyisobutyryl-CoA => CoA + 3-Hydroxyisobutyrate (rxn30581; gapfilling)
H2O + Ins(1,4,5)P3 => Phosphate + Inositol 1,4-bisphosphate (rxn30583; gapfilling)

These steps belong to the pathway Other reactions. (part 30 of 37)